nonylphenol
Salmo salar, Comparative Toxicogenomics Database, MeSH C025256

Nonylphenol results in decreased expression of mRNA:
- CYP3A, ESR1, FADSD5, FADSD6, SCDB, SREBF2 (PMID 32373476)

Nonylphenol results in increased expression of mRNA:
- CAT, IGF1, PTGS2, UGT1 (PMID 32373476)

Nonylphenol affects the expression of mRNA:
- CYP11A1, CYP11B, STAR (PMID 17365614)

Effects on cell and tissue processes:
- nonylphenol results in decreased cellular metabolic process, in Hepatocytes, Cells, Cultured (PMID 32373476)
- [chlorpyrifos-methyl co-treated with pirimiphos methyl co-treated with nonylphenol] affects diacylglycerol metabolic process, in Hepatocytes, Cells, Cultured (PMID 32373476)
- [[chlorpyrifos-methyl co-treated with pirimiphos methyl co-treated with nonylphenol] affects diacylglycerol metabolic process] which results in decreased abundance of Diglycerides, in Hepatocytes, Cells, Cultured (PMID 32373476)
- nonylphenol affects diacylglycerol metabolic process, in Hepatocytes, Cells, Cultured (PMID 32373476)
- [nonylphenol affects diacylglycerol metabolic process] which results in decreased abundance of Diglycerides, in Hepatocytes, Cells, Cultured (PMID 32373476)
- [chlorpyrifos-methyl co-treated with pirimiphos methyl co-treated with nonylphenol] affects fatty acid metabolic process, in Hepatocytes, Cells, Cultured (PMID 32373476)
- [[chlorpyrifos-methyl co-treated with pirimiphos methyl co-treated with nonylphenol] affects fatty acid metabolic process] which affects the abundance of Fatty Acids, Nonesterified, in Hepatocytes, Cells, Cultured (PMID 32373476)
- [chlorpyrifos-methyl co-treated with pirimiphos methyl co-treated with nonylphenol] affects phosphatidylcholine metabolic process, in Hepatocytes, Cells, Cultured (PMID 32373476)
- [[chlorpyrifos-methyl co-treated with pirimiphos methyl co-treated with nonylphenol] affects phosphatidylcholine metabolic process] which results in decreased abundance of Phosphatidylcholines, in Hepatocytes, Cells, Cultured (PMID 32373476)
- [[chlorpyrifos-methyl co-treated with pirimiphos methyl co-treated with nonylphenol] affects phosphatidylcholine metabolic process] which results in increased abundance of Lysophosphatidylcholines, in Hepatocytes, Cells, Cultured (PMID 32373476)
- nonylphenol affects phosphatidylcholine metabolic process, in Hepatocytes, Cells, Cultured (PMID 32373476)
- [nonylphenol affects phosphatidylcholine metabolic process] which results in increased abundance of Phosphatidylcholines, in Hepatocytes, Cells, Cultured (PMID 32373476)
- [chlorpyrifos-methyl co-treated with pirimiphos methyl co-treated with nonylphenol] affects phosphatidylethanolamine metabolic process, in Hepatocytes, Cells, Cultured (PMID 32373476)
- [[chlorpyrifos-methyl co-treated with pirimiphos methyl co-treated with nonylphenol] affects phosphatidylethanolamine metabolic process] which results in decreased abundance of phosphatidylethanolamine, in Hepatocytes, Cells, Cultured (PMID 32373476)
- nonylphenol affects phosphatidylethanolamine metabolic process, in Hepatocytes, Cells, Cultured (PMID 32373476)
- [nonylphenol affects phosphatidylethanolamine metabolic process] which results in decreased abundance of phosphatidylethanolamine, in Hepatocytes, Cells, Cultured (PMID 32373476)
- [chlorpyrifos-methyl co-treated with pirimiphos methyl co-treated with nonylphenol] affects triglyceride metabolic process, in Hepatocytes, Cells, Cultured (PMID 32373476)
- [[chlorpyrifos-methyl co-treated with pirimiphos methyl co-treated with nonylphenol] affects triglyceride metabolic process] which results in decreased abundance of Triglycerides, in Hepatocytes, Cells, Cultured (PMID 32373476)
- nonylphenol affects triglyceride metabolic process, in Hepatocytes, Cells, Cultured (PMID 32373476)
- [nonylphenol affects triglyceride metabolic process] which affects the abundance of Triglycerides, in Hepatocytes, Cells, Cultured (PMID 32373476)
